Relations of Homo sapiens GRK4 in INOH, through Pathway Commons
The pairs below are inferred automatically from reactions and complexes. Any citations are for those, not for the pair itself. Where INOH names a whole class, such as kinases, every member is listed, tested or not.

GRK4 changes the state of AKT1 [PMID 13678960, 15996891, 16303314]; AKT2 [PMID 13678960, 15996891, 16303314]; AKT3 [PMID 13678960, 15996891, 16303314].
GRK4 controls phosphorylation of AKT1 [PMID 15996891, 16303314]; AKT2 [PMID 15996891, 16303314]; AKT3 [PMID 15996891, 16303314].